Caption: The biosynthetic pathway of MAAs in microalgae [15]
Paper: Mycosporine-like Amino Acids Biosynthesis in Asterarcys sp. Driving by Phosphorus Limitation: Evidence from Physiological and Transcriptomic Analyses. Liang Wei, et al. Mar Drugs. 2026 May;24(5). PMC13208308, F1
Pathway figure: Mycosporine-like Amino Acids Biosynthesis in Asterarcys sp. Driving by Phosphorus Limitation: Evidence from Physiological and Transcriptomic Analyses
